apigeninidin 5-O-glucoside biosynthesis (MetaCyc pathway; reactions matched in BKMS-react)

1. (2S)-naringenin + NADPH + H+ = apiforol + NADP+
   enzyme: flavanone 4-reductase (EC 1.1.1.234) [Arabidopsis thaliana DFRA]
   note: flavanone 4-reductase   dihydroflavonol 4-reductase; natural substrates
   ids: KEGG R06610; MetaCyc RXN-14425; BRENDA BS187859
2. apiforol + 2-oxoglutarate + dioxygen = apigeninidin + succinate + CO2 + H2O
   enzyme:  (EC 1.14.20)
   note: natural substrates
   ids: MetaCyc RXN-14426
3. UDP-alpha-D-glucose + apigeninidin = apigeninidin 5-O-beta-D-glucoside + UDP + H+
   enzyme:  (EC 2.4.1)
   note: natural substrates
   ids: MetaCyc RXN-14427
Gene names in square brackets are Swiss-Prot proteins with that EC number.